microRNA: hsa-miR-942-3p
Species: Homo sapiens
Database: miRTarBase
Content: experimentally tested microRNA to target interactions; genes are those of the organism named

Repressed targets with strong evidence (2):
- MMP9 (matrix metallopeptidase 9): qRT-PCR, Western blot; PMID 24475095
- VEGFA (vascular endothelial growth factor A): qRT-PCR, Western blot; PMID 24475095

Weak evidence from HITS-CLIP, PMID 19536157 (6):
GCH1, UBL4A, TAOK1, BEND3, IL7R, ARL6IP4

Weak evidence from HITS-CLIP, PMID 23313552 (8):
- ALDH1A3 (aldehyde dehydrogenase 1 family member A3)
- NUDT7 (nudix hydrolase 7)
- SCO1 (synthesis of cytochrome C oxidase 1)
- SETD1A (SET domain containing 1A, histone lysine methyltransferase)
- KLF2 (KLF transcription factor 2)
- EXOSC6 (exosome component 6)
- SUSD1 (sushi domain containing 1)
- CRAMP1 (cramped chromatin regulator 1)

Weak evidence from HITS-CLIP, PMID 23824327 (7):
CD44, RBMS2, SH3PXD2A, FOXR2, AFAP1, PTK6, LILRA2

Weak evidence from HITS-CLIP, PMID 24906430 (1):
APBB2

Weak evidence from HITS-CLIP, PMID 27418678 (1):
LDHA

Weak evidence from HITS-CLIP, PMID 28735896 (1):
ZFP36L2

Weak evidence from PAR-CLIP, PMID 20371350 (3):
EXOC8 HNRNPL PGGT1B

Weak evidence from PAR-CLIP, PMID 21572407 (5):
FHIP2A GATA6 NUCLEOLIN UBE2A CREBL2

Weak evidence from PAR-CLIP, PMID 22012620 (4):
CASP16P LINC00598 SERF1A SERF1B

Weak evidence from PAR-CLIP, PMID 23446348 (6):
- TOR1AIP2 (torsin 1A interacting protein 2)
- GAS1 (growth arrest specific 1)
- SRPK1 (SRSF protein kinase 1)
- PURG (purine rich element binding protein G)
- DSTN (destrin, actin depolymerizing factor)
- SLC16A10 (solute carrier family 16 member 10)

Weak evidence from PAR-CLIP, PMID 23592263 (9):
- RPL22L1 (ribosomal protein L22 like 1)
- G3BP1 (G3BP stress granule assembly factor 1)
- SFXN1 (sideroflexin 1)
- NUFIP2 (nuclear FMR1 interacting protein 2)
- ZBTB45 (zinc finger and BTB domain containing 45)
- ARHGEF2 (Rho/Rac guanine nucleotide exchange factor 2)
- LMBR1L (limb development membrane protein 1 like)
- ZNF460 (zinc finger protein 460)
- ZNF618 (zinc finger protein 618)

Weak evidence from PAR-CLIP, PMID 24398324 (2):
CCDC50, RNF44

Weak evidence from PAR-CLIP, PMID 26701625 (5):
- POTEG (POTE ankyrin domain family member G)
- HNRNPU (heterogeneous nuclear ribonucleoprotein U)
- RAB1B (RAB1B, member RAS oncogene family)
- PLK1 (polo like kinase 1)
- POTEM (POTE ankyrin domain family member M)

Weak evidence from PAR-CLIP, PMID 27292025 (9):
C1GALT1C1 CLPB CTH EPCIP-AS1 QPCTL RMDN1 SLC48A1 STX1B TMEM250
